AIM2 in regulating the development of breast cancer and LUAD independent of inflammasome
The Role of AIM2 in Cancer Development: Inflammasomes and Beyond. Lina Sui, et al. J Cancer. 2025;16(1). PMC11660123, F3

Mechanisms of AIM2 in regulating the development of breast cancer and LUAD independent of inflammasome. AIM2 exerts its anti-cancer effects through multiple mechanisms, including the promotion of cancer cell apoptosis via modulation of sub-G1 phase cells and inhibition of NF-κB. Additionally, AIM2 can impede cancer progression by downregulating Bcl-xL expression and upregulating Bad and Bax expression, resulting in Caspase 3 activation and subsequent PARP cleavage. Furthermore, AIM2 can enhance Caspase 3 and DFNA5 expression, leading to breast cancer cell pyroptosis and inhibition of tumor growth. Moreover, AIM2 activates the MAPK/ERK signaling pathway by inhibiting mitochondrial fusion, thereby increasing ROS production. Furthermore, AIM2 has the capability to activate the JAK/STAT3 pathway, leading to the promotion of M2 polarization in macrophages and increased PD-L1 expression, while also inhibiting CD8+ T cell infiltration via the PD-1/PD-L1 axis. Additionally, AIM2 can facilitate the progression of LUAD by suppressing the expression of caspase-1 and IL-1β

Text mining of the figure suggests these Homo sapiens genes: AIM2, STAT3, BAD, BAX
